E2F7 (E2F transcription factor 7)
Homo sapiens, HTRIdb

Content: experimentally verified transcription factor binding to human genes, grouped by technique and paper

Chromatin Immunoprecipitation, PMID 21248772 (1):
SP1
